Curated chemical-gene interactions, Comparative Toxicogenomics Database
Organism: Mus musculus

The compound results in increased phosphorylation of protein:
- Acaca (PMID 26627467)

Compound: quercetin 3-O-glucopyranoside (MeSH C110309)
